# CALCRL
Type: protein
Organism: Homo sapiens
Identifier: Q16602
Protein name: Calcitonin gene-related peptide type 1 receptor

Targets:
CALCRL up-regulates the activity of GNA15 by binding. PMID 37742189
CALCRL up-regulates the activity of GNAS by binding. PMID 37742189
CALCRL is a component of Adrenomedullin receptor AM1 complex (complex). PMID 12196109
CALCRL is a component of Adrenomedullin receptor AM2 complex (complex). PMID 12196109
CALCRL is a component of CGRP receptor complex (complex). PMID 24115156